Regulon: IlvY regulon
Organism: Shewanella baltica OS155
Source: RegPrecise 3
Regulator type: Transcription factor
Regulation mode: activator (repressor)
Size: 2 genes in 2 operons
Method: comparative genomics reconstruction; positions are relative to the first gene's start codon
Biological process: Branched-chain amino acid biosynthesis
Effector: Acetohydroxybutyrate; 2-Acetolactate
Regulator family: LysR
Regulator locus tag: Sbal_4033
Regulog: IlvY - Shewanellaceae

Regulated operons:
Operon ilvC
  Sites: GTTGCGCATAATGCAAT at -146 (score 4.8); ATATCATTTTAAGCAAT at -115 (score 4.9)
  ilvC (Sbal_4032): Ketol-acid reductoisomerase (EC 1.1.1.86)
Operon ilvY
  Sites: ATTGCTTAAAATGATAT at -163 (score 4.9); ATTGCATTATGCGCAAC at -132 (score 4.8)
  ilvY (Sbal_4033): HTH-type transcriptional regulator IlvY
